TRAIL/TRAILR1 interaction leading to apoptosis
Organism: Homo sapiens
Type: Gene Ontology causal activity model
Gene products: CASP8, FADD, TNFRSF10A, TNFSF10, TRADD, ZDHHC3

Steps, upstream to downstream:
1. palmitoyltransferase activity, enabled by ZDHHC3 [PMID 21926431]
   input: TNFRSF10A [PMID 22240897]
   occurs in: Golgi apparatus [PMID 38169466]
   part of: TRAIL-activated apoptotic signaling pathway [PMID 22240897]
   directly positively regulates (+) step 3 (TNFRSF10A signaling receptor activity) [PMID 21926431]
2. cytokine activity, enabled by TNFSF10 [PMID 21146232]
   input: TNFRSF10A [PMID 26457518]
   occurs in: extracellular region [PMID 21146232]
   part of: TRAIL-activated apoptotic signaling pathway [PMID 9485194]
   directly positively regulates (+) step 3 (TNFRSF10A signaling receptor activity) [PMID 21146232]
3. signaling receptor activity, enabled by TNFRSF10A [PMID 19090789]
   input: TRADD [PMID 9430228]
   occurs in: plasma membrane raft [PMID 19090789]
   part of: TRAIL-activated apoptotic signaling pathway [PMID 19090789]
   directly positively regulates (+) step 4 (TRADD protein-macromolecule adaptor activity) [PMID 19090789]
4. protein-macromolecule adaptor activity, enabled by TRADD [PMID 7758105]
   input: FADD [PMID 8565075]
   occurs in: cytoplasm [PMID 11684708]
   part of: TRAIL-activated apoptotic signaling pathway [PMID 9430228]
   directly positively regulates (+) step 5 (FADD protein-macromolecule adaptor activity) [PMID 7758105]
5. protein-macromolecule adaptor activity, enabled by FADD [PMID 16762833]
   input: CASP8 [PMID 16762833]
   occurs in: cytoplasm [PMID 22510408]
   part of: TRAIL-activated apoptotic signaling pathway [PMID 21785459]
   directly positively regulates (+) step 6 (CASP8 cysteine-type endopeptidase activity) [PMID 16762833]
6. cysteine-type endopeptidase activity, enabled by CASP8 [PMID 16920334]
   occurs in: cytoplasm [PMID 17167422]
   part of: TRAIL-activated apoptotic signaling pathway [PMID 21785459]